ATF6B (activating transcription factor 6 beta)
Homo sapiens, OmniPath curated transcription factor targets

Targets, with the resources that list them (4):
- CYP11B2 (cytochrome P450 family 11 subfamily B member 2): KEGG-MEDICUS
- EGR1 (early growth response 1): KEGG-MEDICUS
- HSPA5 (heat shock protein family A (Hsp70) member 5): CollecTRI, ExTRI, GEREDB, GOA, SIGNOR; PMID 11256944, 14973138, 17522056
- POU1F1 (POU class 1 homeobox 1): KEGG-MEDICUS
